Pathway figure: Complement system in pediatric acute kidney injury
Paper: The complement system in pediatric acute kidney injury. Erin K. Stenson, et al. Pediatr Nephrol. 2022 Oct 6 :1-15. PMC9540254, F2

Caption: Site of complement activation within the renal tubulointerstitium. A Normal complement activation and regulatory control. Complement activation through any inciting pathway activates the conversion of the fluid-phase C3 into C3a and C3b. C3b deposits on the renal tubular epithelial cell in a process normally controlled by factor H and cell surface complement regulatory proteins (CRPs). B Complement activation in the setting of tubular epithelial cell injury. Stressed or injured tubular epithelial cells increase expression of L-fucose on the cell surface. Collectin-11 (CL-11) functions as a pattern recognition molecule within the mannose-binding lectin pathway. CL-11 binds to L-fucose. CL-11/L-fucose/MASP complexes then promote complement activation via cleavage of C3. C Expression of cell-surface regulatory proteins (CRPs) is disrupted after tubular epithelial cell injury. In this situation, C3b and the C3 convertase are no longer efficiently inactivated, and activation proceeds
